N-acetyl-alphaD-mannosamine (cpd23892) in ModelSEED biochemistry

formula C8H15NO6, charge 0, mass 221.0; SMILES CC(=O)N[C@H]1[C@@H](O)[C@H](O)[C@@H](CO)O[C@@H]1O; InChIKey OVRNDRQMDRJTHS-UOLFYFMNSA-N

Synonyms: N-acetyl-alpha-D-mannosamine; alpha-ManNAc

MetaCyc CPD-13462

Formed in:
- H2O [inside] + ATP [inside] + N-acetyl-alphaD-mannosamine [outside] => ADP [inside] + Phosphate [inside] + H+ [inside] + N-acetyl-alphaD-mannosamine [inside] (rxn18409, EC 3.6.3.17)
- H2O + UDP-N-acetylglucosamine => UDP + H+ + N-acetyl-alphaD-mannosamine (rxn45082, EC 3.2.1.183)